Pyridoxal 5'-phosphate salvage in Shewanella oneidensis (strain ATCC 700550 / JCM 31522 / CIP 106686 / LMG 19005 / NCIMB 14063 / MR-1)

Class: Cofactor metabolism

Sub-pathway: pyridoxal 5'-phosphate from pyridoxamine 5'-phosphate
Step 1 of 1: Pyridoxine/pyridoxamine 5'-phosphate oxidase, gene pdxH (SO_2895), UniProt Q8ED71, EC 1.4.3.5
  pyridoxamine 5'-phosphate + O2 + H2O = pyridoxal 5'-phosphate + H2O2 + NH4(+) [RHEA:15817]
  pyridoxine 5'-phosphate + O2 = pyridoxal 5'-phosphate + H2O2 [RHEA:15149]
  Cofactors: FMN
  Function: Catalyzes the oxidation of either pyridoxine 5'-phosphate (PNP) or pyridoxamine 5'-phosphate (PMP) into pyridoxal 5'-phosphate (PLP).
  Evidence for the pathway: by sequence model

Sub-pathway: pyridoxal 5'-phosphate from pyridoxine 5'-phosphate
Step 1 of 1: Pyridoxine/pyridoxamine 5'-phosphate oxidase, gene pdxH (SO_2895), UniProt Q8ED71, EC 1.4.3.5
  pyridoxamine 5'-phosphate + O2 + H2O = pyridoxal 5'-phosphate + H2O2 + NH4(+) [RHEA:15817]
  pyridoxine 5'-phosphate + O2 = pyridoxal 5'-phosphate + H2O2 [RHEA:15149]
  Cofactors: FMN
  Evidence for the pathway: by sequence model
